A logical model

- rasgap: symbol S_65; in cytosol; initial 0; levels 0-1. RAS p21 protein activator also known as: Ras GTPase-activating protein 1 UniProt ID: P20936 Gene Name: RASA1 Gene ID: 5921
- mkk4: symbol S_66; in cytosol; initial 0; levels 0-1. Dual specificity mitogen-activated protein kinase kinase 4 UniProt ID: P45985
- stat1: symbol S_67; in cytosol; initial 0; levels 0-1. Signal transducer and activator of transcription 1 Uniport ID: P42224 Gene Name: STAT1
- cmyc: symbol S_68; in cytosol; initial 0; levels 0-1. v-myc avian myelocytomatosis viral oncogene homolog UniProt ID:P01106
- ip3: symbol S_69; in cytosol; initial 0; levels 0-1. There are three forms of IP3: Inositol-trisphosphate 3-kinase A, UniProt ID: P23677 (activated by calmodulin [3]). Inositol-trisphosphate 3-kinase B,
- pi3k: symbol S_71; in cytosol; initial 0; levels 0-1. Phosphatidylinositol-4,5-bisphosphate 3-kinase, catalytic subunit alpha [Homo sapiens(human)]
- erbb24: symbol S_72; in cytosol; initial 0; levels 0-1. Heterodimer composed of ErbB2-and ErbB4-receptor [1]: Receptor tyrosine-protein kinase erbB-2
- erk12: symbol S_73; in cytosol; initial 0; levels 0-1. For this model, erk 1 is not differentiated from erk2. This node therefore represents either erk 1 or erk 2 [1]. Mitogen-activated protein kinase 3
- bad: symbol S_74; in cytosol; initial 0; levels 0-1. BCL2-associated agonist of cell death [Homo sapiens (human)]
- plcg: symbol S_76; in cytosol; initial 0; levels 0-1. phospholipase C, gamma 1 (PLCG1) UniProt Accession ID: P19174 Gene Name: PLCG1 NCBI Gene ID: 5535
- mtor_rap: symbol S_77; in cytosol; initial 0; levels 0-1. Complex of mTOR and RPTOR [1]. Mechanistic target of rapamycin (serine/threonine kinase) UniProt ID: P42345
- rheb: symbol S_78; in cytosol; initial 0; levels 0-1. Ras homolog enriched in brain UniProt ID: Q15382 Gene Name: RHEB Gene ID: 6009
- mkk6: symbol S_79; in cytosol; initial 0; levels 0-1. Mitogen-activated protein kinase kinase 6 UniProt ID: P52564
- akt: symbol S_81; in cytosol; initial 0; levels 0-1. Name: protein kinase B Gene Name: AKT1 UNIPROT ID: P31749 Gene ID: 207
- grb2: symbol S_82; in cytosol; initial 0; levels 0-1. Growth factor receptor-bound protein 2 Uniprot Accession ID: Q60631
- erbb14: symbol S_84; in cytosol; initial 0; levels 0-1. Heterodimer composed of ErbB1-and ErbB4-receptor [1]: Epidermal growth factor receptor
- nck: symbol S_86; in cytosol; initial 0; levels 0-1. NCK adaptor protein 1 UniProt ID: P16333
- stat5: symbol S_87; in cytosol; initial 0; levels 0-1. Signal transducer and activator of transcription 5 Gene Name: STAT5 Gene ID: 100135887 The term "stat5" is typically inclusive of the two
- shp2: symbol S_88; in cytosol; initial 0; levels 0-1. Protein tyrosine phosphatase, non-receptor type 11 UniProt ID: Q06124
- aktd: symbol S_89; in cytosol; initial 0; levels 0-1. Dummy species for akt [1].
- rin1: symbol S_90; in cytosol; initial 0; levels 0-1. RAS and RAB interactor 1 UniProt ID: Q13671 Gene Name: RIN1 Gene ID: 9610
- erbb13: symbol S_91; in cytosol; initial 0; levels 0-1. Heterodimer composed of ErbB1-and ErbB3-receptor [1]: Epidermal growth factor receptor UniProt ID: P00533
- pkc: symbol S_92; in cytosol; initial 0; levels 0-1. The protein kinase c family consists of 15 isozymes in humans [49]. Protein Kinase C alpha Uniprot ID: P17252 Gene Name: PRKCA Gene ID:5578
- sos1: symbol S_94; in cytosol; initial 0; levels 0-1. Son of sevenless homolog 1 UniProt ID: Q07889 Gene Name: SOS1 Gene ID: 6654
- erbb23: symbol S_97; in cytosol; initial 0; levels 0-1. Heterodimer composed of ErbB1-and ErbB2-receptor [1]: Receptor tyrosi
- pip3: symbol S_98; in cytosol; initial 0; levels 0-1. Phosphatidylinositol Triphosphate PubChem ID:
- mkk7: symbol S_99; in cytosol; initial 0; levels 0-1. Mitogen-activated protein kinase kinase 7 UniProt ID: O14733
- elk1: symbol S_100; in cytosol; initial 0; levels 0-1. ELK1, member of ETS oncogene family [Homo sapiens (human)]
- shp1: symbol S_101; in cytosol; initial 0; levels 0-1. Recommended name: Tyrosine-protein phosphatase non-receptor type 6
- raccdc42: symbol S_103; in cytosol; initial 0; levels 0-1. Cell division control protein 42 homolog Also known as: G25K GTP-binding protein UniProt ID: P60953

Logical rules
- erbb12: level 1 if S_17 = 1 and S_62 = 1 and S_104 = 1 and not (S_60 = 1) or S_43 = 1 and S_62 = 1 and S_104 = 1 and not (S_60 = 1) or S_34 = 1 and S_62 = 1 and S_104 = 1 and not (S_60 = 1) or S_64 = 1 and S_62 = 1 and S_104 = 1 and not (S_60 = 1) or S_61 = 1 and S_62 = 1 and S_104 = 1 and not (S_60 = 1) or S_85 = 1 and S_62 = 1 and S_104 = 1 and not (S_60 = 1); otherwise 0
   inputs: hbegf (activates), erbb2 (activates), epr (activates), egf (activates), bir (activates), tgfa (activates), erbb1 (activates), shp1d (inhibits), btc (activates)
   Bir, btc, egf, epr, hbegf, and tgfa are all activators of erbb12, but each require the presence of erbb1 and erbb2 to activate. Shp1d is a negative regulator of erbb12 and is dominant over all positive regulators [1].
- mekk4: level 1 if S_103 = 1; otherwise 0
   inputs: raccdc42 (activates)
   Raccdc42 activates mekk4 [1].
- sos1esp8e3b1: level 1 if S_75 = 1 and S_70 = 1 and S_98 = 1 and S_95 = 1; otherwise 0
   inputs: sos1r (activates), pi3kr (activates), pip3 (activates), esp8r (activates)
   All positive regulators (esp8r, pi3kr, pip3, and sos1r) are required for activation of sos1esp8e3b1 complex [1].
- mtor_ric: level 1 if S_93 = 1; otherwise 0
   inputs: mtorr (activates)
   mtorr activates mtor_ric [1].
- shc: level 1 if S_97 = 1 or S_25 = 1 or S_72 = 1 or S_84 = 1 or S_53 = 1 or S_1 = 1 or S_27 = 1 or S_91 = 1; otherwise 0
   inputs: erbb24 (activates), erbb11 (activates), erbb13 (activates), erbb44 (activates), erbb23 (activates), erbb12 (activates), erbb14 (activates), erbb34 (activates)
   All ErbB dimers (11,12,13,14,23, 24, 34, 44) activate shc [1].
- mkk3: level 1 if S_32 = 1; otherwise 0
   inputs: mlk3 (activates)
   Mlk3 activates mkk3 [1].
- mek12: level 1 if S_35 = 1 or S_29 = 1; otherwise 0
   inputs: mekk1 (activates), raf1 (activates)
   Mekk1 and raf1 each activate mek12 [1].
- tsc1_tsc2: level 1 if not (S_81 = 1); otherwise 0
   inputs: akt (inhibits)
   akt inhibits tsc1_tsc2.
- cfos: level 1 if S_55 = 1 and not (S_80 = 1) or S_33 = 1 and S_73 = 1 and not (S_80 = 1); otherwise 0
   inputs: jnk (activates), pp2a (inhibits), p90rsk (activates), erk12 (activates)
   P90RSK and ERK 1/2 upregulate cFos when both are present. Jnk is a positive regulator of cFos. Pp2a is a negative regulator and is dominant over all positive regulator [1].
- p90rskerk12d: level 1 if S_33 = 1 and S_73 = 1; otherwise 0
   inputs: p90rsk (activates), erk12 (activates)
   Erk12 and p90Rsk must be present for activation of p90rskerk12d [1].
- stat3: level 1 if S_53 = 1 and S_48 = 1; otherwise 0
   inputs: erbb11 (activates), csrc (activates)
   ErbB11 dimer can activate Stat3 when cSrc is active [1].
- rab5a: level 1 if S_90 = 1 and not (S_47 = 1); otherwise 0
   inputs: rin1 (activates), rntre (inhibits)
   Rin1 activates rab5a. Rntre deactivates rab5a and is dominant over rin1 [1].
- endocyt_degrad: level 1 if S_20 = 1 and S_16 = 1; otherwise 0
   inputs: rab5a (activates), ccbl (activates)
   Rab5a and ccbl are both required for endocyt_degrad [1].

This is EGFR & ErbB Signaling (SBML model, repository sybila/biodivine-boolean-models).

Publication: PMID 19662154

The epidermal growth factor receptor (EGFR) signaling pathway is probably the best-studied receptor system in mammalian cells, and it also has become a popular example for employing mathematical modeling to cellular signaling networks. Dynamic models have the highest explanatory and predictive potential; however, the lack of kinetic information restricts current models of EGFR signaling to smaller sub-networks. This work aims to provide a large-scale qualitative model that comprises the main and also the side routes of EGFR/ErbB signaling and that still enables one to derive important functional properties and predictions. Using a recently introduced logical modeling framework, we first examined general topological properties and the qualitative stimulus-response behavior of the network. With species equivalence classes, we introduce a new technique for logical networks that reveals sets of nodes strongly coupled in their behavior. We also analyzed a model variant which explicitly accounts for uncertainties regarding the logical combination of signals in the model. The predictive power of this model is still high, indicating highly redundant sub-structures in the network. Finally, one key advance of this work is the introduction of new techniques for assessing high-throughput data with logical models (and their underlying interaction graph). By employing these techniques for phospho-proteomic data from primary hepatocytes and the HepG2 cell line, we demonstrate that our approach enables one to uncover inconsistencies between experimental results and our current qualitative knowledge and to generate new hypotheses and conclusions. Our results strongly suggest that the Rac/Cdc42 induced p38 and JNK cascades are independent of PI3K in both primary hepatocytes and HepG2. Furthermore, we detected that the activation of JNK in response to neuregulin follows a PI3K-dependent signaling pathway. (part 3 of 4)